MNXR201033: reaction in the MetaNetX namespace

Reaction: (R)-lanthionine ketimine + 2 H(+) + NADPH = (3R,5R)-1,4-thiomorpholine-3,5-dicarboxylate + NADP(+)
Mass and charge balanced.

The same reaction in each source database:
- Rhea 68040: (R)-lanthionine ketimine + NADPH + 2 H(+) = (3R,5R)-1,4-thiomorpholine-3,5-dicarboxylate + NADP(+)
